Caption: The kidney–brain crosstalk by the H2S signaling pathway. γ-glutamyl transpeptidase (γGGT) (3), γ-glutamyl cyclotransferase (4), dipeptidase (5), oxoprolinase (6), γ-glutamyl-cysteine synthase (1), and glutathione synthetase (2) operate in the Meister cycle to generate glutathione (GSH) and internalize amino acids (AA).
Paper: Hydrogen Sulfide and Carnosine: Modulation of Oxidative Stress and Inflammation in Kidney and Brain Axis. Vittorio Calabrese, et al. Antioxidants (Basel). 2020 Dec;9(12):1303. PMC7767317, F2
Pathway figure: Kidney–brain crosstalk by the H2S signaling pathway
